MNXR137184: Delta(3,5)-Delta(2,4)-dienoyl-CoA isomerase

Reaction: trans-2,4-C16-CoA = trans-3,5-C16-CoA
Not balanced or not checked.

The same reaction in each source database:
- ModelSEED rxn12889 (Delta(3,5)-Delta(2,4)-dienoyl-CoA isomerase; DCI1_5): trans-3,5-C16-CoA = trans-2,4-C16-CoA
